Altered CREB/E2F1 signalling networks in co-treated HMCs
TGFβ and CCN2/CTGF mediate actin related gene expression by differential E2F1/CREB activation. Noel Faherty, et al. BMC Genomics. 2013;14:525-525. PMC3765338, Figure 3

Altered CREB/E2F1 signalling networks in co-treated HMCs. A. Pathway analysis with Ingenuity IPA software identified interacting partners of CREB differentially expressed in response to treatment with TGFβ. B. In comparison, fewer genes related to CREB signalling were differentially expressed in co-treated cells. C. Similarly, pathway analysis identified E2F1 interacting partners in cells treated with TGFβ. D. The number of E2F1 partners was enriched by co-treatment with TGFβ and CCN2. Interacting partners coloured pink/red were increased in expression in response to treatment, those coloured green were decreased in expression.

Text mining of the figure suggests these Homo sapiens genes: CCN2, CXCL12, ETS2, TFRC, SCD, CDH2, LDLR, CEBPD, JUNB, ADM, FOXE1, PPARG, PDGFRA, RB1, LEPR, RGS2, MYBL1, ID1, CPT1A, EGR2, CREB1, MAP2K3, EPHB2, EDN1, EN1, FGF2, ABCA1, SLC16A1, SERPINE1, KAT2B, HMGB2, IFI16, TOP2A, ACAN, CDK1, FHL1, E2F1, CBX3, BMP4, FABP4, IGFBP7, E2F7, ID3
